Organism: Homo sapiens

Receptors in cell-cell communication lists:
CD36 (Platelet glycoprotein 4): listed by ConnectomeDB2025, ICELLNET v2; PMID 36178190
BST1 (ADP-ribosyl cyclase/cyclic ADP-ribose hydrolase 2): listed by ConnectomeDB2025; PMID 24413464

Ligand: SCRG1
Protein name: Scrapie-responsive protein 1